RHEA:72627: Zn(2+)(in) + 2 H(+)(out) = Zn(2+)(out) + 2 H(+)(in)

Left side:
- Zn(2+) [zinc(2+)] (inside): CHEBI:29105; formula Zn, charge 2; SMILES [Zn+2]
- 2 x H(+) [hydron] (outside): CHEBI:15378; formula H, charge 1; SMILES [H+]
Right side:
- Zn(2+) [zinc(2+)] (outside): CHEBI:29105; formula Zn, charge 2; SMILES [Zn+2]
- 2 x H(+) [hydron] (inside): CHEBI:15378; formula H, charge 1; SMILES [H+]
Reaction SMILES (left to right): [Zn+2].[H+].[H+]>>[Zn+2].[H+].[H+]
Status: approved, transport across a membrane, chemically balanced.
Gene Ontology function: GO:0140826 zinc:proton antiporter activity
Cross-references: Reactome R-HSA-435366.3; Reactome R-HSA-435375.3; Reactome R-HSA-437136.3; Reactome R-HSA-437139.4

Enzymes curated in Swiss-Prot (31 proteins, 10 organisms):
- Homo sapiens (Human): SLC30A4, Probable proton-coupled zinc antiporter SLC30A4 (O14863; curator inference; PMID:19521526); SLC30A9, Proton-coupled zinc antiporter SLC30A9, mitochondrial (Q6PML9; experimental; PMID:28334855, PMID:34397090, PMID:34433664); SLC30A8, Proton-coupled zinc antiporter SLC30A8 (Q8IWU4; experimental; PMID:32723473); SLC30A5, Proton-coupled zinc antiporter SLC30A5 (Q8TAD4; experimental; PMID:19366695, PMID:22529353, PMID:11904301); SLC30A3, Probable proton-coupled zinc antiporter SLC30A3 (Q99726; curator inference; PMID:17349999, PMID:19521526, PMID:26647834); SLC30A2, Proton-coupled zinc antiporter SLC30A2 (Q9BRI3; experimental; PMID:30893306); SLC30A1, Proton-coupled zinc antiporter SLC30A1 (Q9Y6M5; experimental; PMID:33996761, PMID:39111308, PMID:39390258, PMID:39422023)
- Mus musculus (Mouse): Slc30a4, Probable proton-coupled zinc antiporter SLC30A4 (O35149; curator inference; PMID:9354792); Slc30a3, Probable proton-coupled zinc antiporter SLC30A3 (P97441; by similarity); Slc30a2, Proton-coupled zinc antiporter SLC30A2 (Q2HJ10; curator inference; PMID:21289295); Slc30a9, Proton-coupled zinc antiporter SLC30A9, mitochondrial (Q5IRJ6; by similarity); Slc30a1, Proton-coupled zinc antiporter SLC30A1 (Q60738; experimental; PMID:39111308, PMID:39422023); Slc30a8, Proton-coupled zinc antiporter SLC30A8 (Q8BGG0; by similarity); Slc30a5, Proton-coupled zinc antiporter SLC30A5 (Q8R4H9; by similarity)
- Rattus norvegicus (Rat): Slc30a4, Probable proton-coupled zinc antiporter SLC30A4 (O55174; by similarity); Slc30a8, Proton-coupled zinc antiporter SLC30A8 (P0CE46; by similarity); Slc30a1, Proton-coupled zinc antiporter SLC30A1 (Q62720; experimental; PMID:24951051, PMID:28091657); Slc30a2, Proton-coupled zinc antiporter SLC30A2 (Q62941; curator inference; PMID:20133611, PMID:8617223); Slc30a3, Probable proton-coupled zinc antiporter SLC30A3 (Q6QIX3; by similarity)
- Bos taurus (Bovine): SLC30A3, Probable proton-coupled zinc antiporter SLC30A3 (Q08E25; by similarity); SLC30A4, Probable proton-coupled zinc antiporter SLC30A4 (Q9TTF3; by similarity)
- Danio rerio (Zebrafish) (Brachydanio rerio): slc30a9, Proton-coupled zinc antiporter SLC30A9, mitochondrial (Q5PQZ3; by similarity); slc30a5, Proton-coupled zinc antiporter SLC30A5 (Q6DG36; by similarity)
- Gallus gallus (Chicken): SLC30A5, Proton-coupled zinc antiporter SLC30A5 (Q5ZLF4; by similarity)
- Macaca fascicularis (Crab-eating macaque) (Cynomolgus monkey): SLC30A1, Proton-coupled zinc antiporter SLC30A1 (Q4R6K2; by similarity)
- Pongo abelii (Sumatran orangutan) (Pongo pygmaeus abelii): SLC30A9, Proton-coupled zinc antiporter SLC30A9, mitochondrial (Q5R4H0; by similarity); SLC30A3, Probable proton-coupled zinc antiporter SLC30A3 (Q5R617; by similarity)
- Xenopus laevis (African clawed frog): slc30a8, Proton-coupled zinc antiporter SLC30A8 (Q5I020; by similarity); slc30a9, Proton-coupled zinc antiporter SLC30A9, mitochondrial (Q6DCE3; by similarity)
- Xenopus tropicalis (Western clawed frog) (Silurana tropicalis): slc30a5, Proton-coupled zinc antiporter SLC30A5 (Q28CE7; by similarity); slc30a8, Proton-coupled zinc antiporter SLC30A8 (Q5XHB4; by similarity)

Literature: PMID:30893306
